Cholesterol (part 1 of 5)
Rattus norvegicus, Comparative Toxicogenomics Database, MeSH D002784

Cholesterol analog results in increased expression of mRNA:
- Apaf1, Bcl2a1, Bik, Casp1, Casp3, Casp4, Casp8, Casp9, Cd40lg, Dapk1, Fas, Pycard, Ripk2, Tnf, Tnfsf10, Traf1 (PMID 19477266)

Cholesterol results in decreased expression of mRNA:
- Abcg5, Abcg8 (PMID 15683829)
- Dio1, Ldlr (PMID 16271152)
- Fdps (PMID 3670308)
- Hmgcr (PMID 16581047)
- Hmox1 (PMID 21535835)

Cholesterol results in increased expression of mRNA:
- Hmox1, Nfe2l2, Nqo1 (PMID 30672636)
- Abcg5, Abcg8 (PMID 15683829)
- Cyp7a1 (PMID 21535835)
- Cyp7b1 (PMID 12029625)

Cholesterol results in increased expression of protein:
- Casp8, Fadd (PMID 20946910)
- Apob (PMID 16271152)
- Il1b (PMID 30672636)

Cholesterol analog results in increased expression of protein:
- Faslg, Tnfrsf1a, Tnfsf10 (PMID 19477266)

Cholesterol analog results in decreased expression of mRNA:
- Bax, Bcl2 (PMID 19477266)

Cholesterol analog results in increased activity of protein:
- Casp8, Casp9 (PMID 19477266)

Cholesterol results in decreased activity of protein:
- Dio1, Ldlr (PMID 16271152)

Cholesterol affects the localization of protein:
- Apoe (PMID 21169230)

Cholesterol analog results in increased cleavage of protein:
- Casp3 (PMID 19477266)

Cholesterol results in increased activity of protein:
- Cyp7b1 (PMID 12029625)

Cholesterol affects the expression of mRNA:
- Dio1 (PMID 16874406)

Cholesterol results in decreased localization of protein:
- Kcnh2 (PMID 21525004)

Interactions in context:
- Cholesterol results in decreased expression of and results in decreased activity of AACS protein (PMID 3082367)
- [Cholesterol co-treated with 25-hydroxycholesterol] results in decreased expression of ABCA1 mRNA (PMID 17526932)
- Cholesterol inhibits the reaction [bisphenol A results in decreased expression of ABCA1 mRNA] (PMID 28859904)
- [[colestimide co-treated with Pravastatin] results in increased expression of ABCA1 protein] which results in decreased abundance of Cholesterol (PMID 17526932)
- [Diosgenin results in increased expression of ABCG5 mRNA] which results in increased secretion of Cholesterol (PMID 12963437)
- [Ethinyl Estradiol results in decreased expression of ABCG5 mRNA] which results in decreased secretion of Cholesterol (PMID 12963437)
- [Diosgenin results in increased expression of ABCG8 mRNA] which results in increased secretion of Cholesterol (PMID 12963437)
- [Ethinyl Estradiol results in decreased expression of ABCG8 mRNA] which results in decreased secretion of Cholesterol (PMID 12963437)
- AGT protein affects the abundance of Cholesterol (PMID 19109942)
- Hydralazine inhibits the reaction [AGT protein affects the abundance of Cholesterol] (PMID 19109942)
- Losartan inhibits the reaction [AGT protein affects the abundance of Cholesterol] (PMID 19109942)
- [Puromycin Aminonucleoside co-treated with Cholesterol] results in increased expression of AGT mRNA (PMID 12495295)
- [Cholesterol co-treated with Methylthiouracil] results in increased expression of AGTR2 mRNA (PMID 21269478)
- [Cholesterol co-treated with Methylthiouracil] results in increased expression of AGTR2 protein (PMID 21269478)
- [Puromycin Aminonucleoside co-treated with Cholesterol] results in increased expression of AGTR2 mRNA (PMID 12495295)
- Rosiglitazone promotes the reaction [[Cholesterol co-treated with Methylthiouracil] results in increased expression of AGTR2 mRNA] (PMID 21269478)
- Rosiglitazone promotes the reaction [[Cholesterol co-treated with Methylthiouracil] results in increased expression of AGTR2 protein] (PMID 21269478)
- Metformin inhibits the reaction [[Streptozocin co-treated with Coconut Oil co-treated with Cholesterol] results in decreased phosphorylation of AKT1 protein] (PMID 31877369)
- Plant Extracts inhibits the reaction [[Streptozocin co-treated with Coconut Oil co-treated with Cholesterol] results in decreased phosphorylation of AKT1 protein] (PMID 31877369)
- [Streptozocin co-treated with Coconut Oil co-treated with Cholesterol] results in decreased phosphorylation of AKT1 protein (PMID 31877369)
- [cocoa butter co-treated with Sodium Cholate co-treated with Cholesterol] results in increased expression of ALB protein (PMID 26606054)
- [lard co-treated with Cholesterol] results in increased expression of ALB protein (PMID 26606054)
- 6-hydroxy-2,5,7,8-tetramethylchroman-2-carboxylic acid inhibits the reaction [Cholesterol analog results in increased expression of APAF1 mRNA] (PMID 19477266)
- Acetylcysteine inhibits the reaction [Cholesterol analog results in increased expression of APAF1 mRNA] (PMID 19477266)
- [Ethanol co-treated with APOA1 protein] results in decreased abundance of Cholesterol (PMID 17478430)
- Selenium inhibits the reaction [Cholesterol results in increased expression of APOB protein] (PMID 16581047)
- Cholesterol promotes the reaction [APOE protein binds to CAV1 protein] (PMID 21169230)
- APP protein results in increased oxidation of Cholesterol (PMID 15591071)
- ATP7B gene mutant form results in increased abundance of Cholesterol (PMID 17303181)
- [Dietary Fats co-treated with Cholesterol] results in decreased expression of BDNF protein (PMID 30695686)
- Selenium inhibits the reaction [[Dietary Fats co-treated with Cholesterol] results in decreased expression of BDNF protein] (PMID 30695686)
- [Cholesterol co-treated with Ergosterol] results in increased expression of CASP1 mRNA (PMID 25833014)
- [Cholesterol co-treated with Ergosterol] results in increased expression of CASP1 protein (PMID 25833014)
- Resveratrol inhibits the reaction [[Cholesterol co-treated with Ergosterol] results in increased expression of CASP1 mRNA] (PMID 25833014)
- Resveratrol inhibits the reaction [[Cholesterol co-treated with Ergosterol] results in increased expression of CASP1 protein] (PMID 25833014)
- 6-hydroxy-2,5,7,8-tetramethylchroman-2-carboxylic acid inhibits the reaction [Cholesterol analog results in increased expression of CASP3 mRNA] (PMID 19477266)
- Acetylcysteine inhibits the reaction [Cholesterol analog results in increased expression of CASP3 mRNA] (PMID 19477266)
- 6-hydroxy-2,5,7,8-tetramethylchroman-2-carboxylic acid inhibits the reaction [Cholesterol analog results in increased expression of CASP4 mRNA] (PMID 19477266)
- Acetylcysteine inhibits the reaction [Cholesterol analog results in increased expression of CASP4 mRNA] (PMID 19477266)
- 6-hydroxy-2,5,7,8-tetramethylchroman-2-carboxylic acid inhibits the reaction [Cholesterol analog results in increased activity of CASP8 protein] (PMID 19477266)
- 6-hydroxy-2,5,7,8-tetramethylchroman-2-carboxylic acid inhibits the reaction [Cholesterol analog results in increased expression of CASP8 mRNA] (PMID 19477266)
- Acetylcysteine inhibits the reaction [Cholesterol analog results in increased activity of CASP8 protein] (PMID 19477266)
- Acetylcysteine inhibits the reaction [Cholesterol analog results in increased expression of CASP8 mRNA] (PMID 19477266)
- Cholesterol promotes the reaction [Hydrogen Peroxide results in increased expression of CASP8 protein] (PMID 20946910)
- Hydrogen Peroxide promotes the reaction [Cholesterol results in increased expression of CASP8 protein] (PMID 20946910)
- 6-hydroxy-2,5,7,8-tetramethylchroman-2-carboxylic acid inhibits the reaction [Cholesterol analog results in increased activity of CASP9 protein] (PMID 19477266)
- 6-hydroxy-2,5,7,8-tetramethylchroman-2-carboxylic acid inhibits the reaction [Cholesterol analog results in increased expression of CASP9 mRNA] (PMID 19477266)
- Acetylcysteine inhibits the reaction [Cholesterol analog results in increased activity of CASP9 protein] (PMID 19477266)
- Acetylcysteine inhibits the reaction [Cholesterol analog results in increased expression of CASP9 mRNA] (PMID 19477266)
- [Cholesterol co-treated with Cholic Acid] results in decreased activity of CAT protein (PMID 16933029)
- lupeol inhibits the reaction [[Cholesterol co-treated with Cholic Acid] results in decreased activity of CAT protein] (PMID 16933029)
- lupeol linoleate inhibits the reaction [[Cholesterol co-treated with Cholic Acid] results in decreased activity of CAT protein] (PMID 16933029)
- [Cholesterol co-treated with Ergosterol] results in increased expression of CCL2 mRNA (PMID 25833014)
- [Cholesterol co-treated with Ergosterol] results in increased expression of CCL2 protein (PMID 25833014)
- [cocoa butter co-treated with Sodium Cholate co-treated with Cholesterol] results in increased expression of CCL2 mRNA (PMID 26606054)
- Resveratrol inhibits the reaction [[Cholesterol co-treated with Ergosterol] results in increased expression of CCL2 mRNA] (PMID 25833014)
- Resveratrol inhibits the reaction [[Cholesterol co-treated with Ergosterol] results in increased expression of CCL2 protein] (PMID 25833014)
- 6-hydroxy-2,5,7,8-tetramethylchroman-2-carboxylic acid inhibits the reaction [Cholesterol analog results in increased expression of CD40LG mRNA] (PMID 19477266)
- Acetylcysteine inhibits the reaction [Cholesterol analog results in increased expression of CD40LG mRNA] (PMID 19477266)
- CES1 protein results in increased abundance of Cholesterol (PMID 15825828)
- [Dietary Fats co-treated with Cholesterol] results in decreased expression of CREB1 protein (PMID 30695686)
- Selenium inhibits the reaction [[Dietary Fats co-treated with Cholesterol] results in decreased expression of CREB1 protein] (PMID 30695686)
- [cocoa butter co-treated with Sodium Cholate co-treated with Cholesterol] results in increased expression of CST3 protein (PMID 26606054)
- alpha-Linolenic Acid inhibits the reaction [[Cholesterol co-treated with Particulate Matter] results in increased expression of CYBB protein] (PMID 30672636)
- [Cholesterol co-treated with Particulate Matter] results in increased expression of CYBB protein (PMID 30672636)
- [cocoa butter co-treated with Sodium Cholate co-treated with Cholesterol] results in increased expression of CYBB mRNA (PMID 26606054)
- [CYP27A1 protein results in increased metabolism of Cholesterol] which results in increased chemical synthesis of 27-hydroxycholesterol (PMID 8496670)
- [CYP3A23-3A1 gene mutant form co-treated with CYP3A2 gene mutant form] results in decreased abundance of Cholesterol (PMID 34461081)
- CYP7A1 protein results in increased metabolism of Cholesterol (PMID 1175606)
- turmeric extract promotes the reaction [Cholesterol results in increased expression of CYP7A1 mRNA] (PMID 21535835)
- 6-hydroxy-2,5,7,8-tetramethylchroman-2-carboxylic acid inhibits the reaction [Cholesterol analog results in increased expression of DAPK1 mRNA] (PMID 19477266)
- Acetylcysteine inhibits the reaction [Cholesterol analog results in increased expression of DAPK1 mRNA] (PMID 19477266)
- benzoylcarbonyl-aspartyl-glutamyl-valyl-aspartyl-fluoromethyl ketone inhibits the reaction [[Hydrogen Peroxide co-treated with Cholesterol] results in decreased expression of and affects the localization of EPB41 protein] (PMID 20946910)
- benzoylcarbonyl-aspartyl-glutamyl-valyl-aspartyl-fluoromethyl ketone inhibits the reaction [[Hydrogen Peroxide co-treated with Cholesterol] results in increased degradation of EPB41 protein] (PMID 20946910)
- [Hydrogen Peroxide co-treated with Cholesterol] results in decreased expression of and affects the localization of EPB41 protein (PMID 20946910)
- [Hydrogen Peroxide co-treated with Cholesterol] results in increased degradation of EPB41 protein (PMID 20946910)
- [cocoa butter co-treated with Sodium Cholate co-treated with Cholesterol] results in increased expression of FABP1 protein (PMID 26606054)
- Cholesterol promotes the reaction [Hydrogen Peroxide results in increased expression of FADD protein] (PMID 20946910)
- Hydrogen Peroxide promotes the reaction [Cholesterol results in increased expression of FADD protein] (PMID 20946910)
- 6-hydroxy-2,5,7,8-tetramethylchroman-2-carboxylic acid inhibits the reaction [Cholesterol analog results in increased expression of FAS mRNA] (PMID 19477266)
- Acetylcysteine inhibits the reaction [Cholesterol analog results in increased expression of FAS mRNA] (PMID 19477266)
- [1,2-dioleoyloxy-3-(trimethylammonium)propane co-treated with Cholesterol] results in increased expression of FGF7 protein (PMID 16034455)
- [cocoa butter co-treated with Sodium Cholate co-treated with Cholesterol] results in increased expression of GPX2 mRNA (PMID 26606054)
- Metformin inhibits the reaction [[Streptozocin co-treated with Coconut Oil co-treated with Cholesterol] results in decreased phosphorylation of GSK3B protein] (PMID 31877369)
- Plant Extracts inhibits the reaction [[Streptozocin co-treated with Coconut Oil co-treated with Cholesterol] results in decreased phosphorylation of GSK3B protein] (PMID 31877369)
- [Streptozocin co-treated with Coconut Oil co-treated with Cholesterol] results in decreased phosphorylation of GSK3B protein (PMID 31877369)
- [cocoa butter co-treated with Sodium Cholate co-treated with Cholesterol] results in increased expression of HAVCR1 mRNA (PMID 26606054)
- [cocoa butter co-treated with Sodium Cholate co-treated with Cholesterol] results in increased expression of HIF1A mRNA (PMID 26606054)
- Atorvastatin inhibits the reaction [[Cholesterol co-treated with Cholic Acid] results in decreased expression of HMGCR mRNA] (PMID 30273964)
- Atorvastatin inhibits the reaction [[Cholesterol co-treated with Cholic Acid] results in increased activity of HMGCR protein] (PMID 30273964)
- [Cholesterol co-treated with Cholic Acid] results in decreased expression of HMGCR mRNA (PMID 30273964)
- [Cholesterol co-treated with Cholic Acid] results in increased activity of HMGCR protein (PMID 30273964)
- Proanthocyanidins inhibits the reaction [[Cholesterol co-treated with Cholic Acid] results in decreased expression of HMGCR mRNA] (PMID 30273964)
- Proanthocyanidins inhibits the reaction [[Cholesterol co-treated with Cholic Acid] results in increased activity of HMGCR protein] (PMID 30273964)
- Selenium promotes the reaction [Cholesterol results in decreased expression of HMGCR mRNA] (PMID 16581047)
- [turmeric extract co-treated with Cholesterol] results in decreased expression of HMGCR mRNA (PMID 21535835)
- alpha-Linolenic Acid inhibits the reaction [Particulate Matter promotes the reaction [Cholesterol results in increased expression of HMOX1 mRNA]] (PMID 30672636)
- [Cholesterol co-treated with Particulate Matter] results in increased expression of HMOX1 mRNA (PMID 30672636)
- [cocoa butter co-treated with Sodium Cholate co-treated with Cholesterol] results in increased expression of HMOX1 mRNA (PMID 26606054)
- Particulate Matter promotes the reaction [Cholesterol results in increased expression of HMOX1 mRNA] (PMID 30672636)
- turmeric extract inhibits the reaction [Cholesterol results in decreased expression of HMOX1 mRNA] (PMID 21535835)
- Atorvastatin inhibits the reaction [[Cholesterol co-treated with Cholic Acid] results in decreased expression of HNF4A mRNA] (PMID 30273964)
- [Cholesterol co-treated with Cholic Acid] results in decreased expression of HNF4A mRNA (PMID 30273964)
- Proanthocyanidins inhibits the reaction [[Cholesterol co-treated with Cholic Acid] results in decreased expression of HNF4A mRNA] (PMID 30273964)
- [Cholesterol co-treated with Ergosterol] results in increased expression of ICAM1 mRNA (PMID 25833014)
- [Cholesterol co-treated with Ergosterol] results in increased expression of ICAM1 protein (PMID 25833014)
- Resveratrol inhibits the reaction [[Cholesterol co-treated with Ergosterol] results in increased expression of ICAM1 mRNA] (PMID 25833014)
- Resveratrol inhibits the reaction [[Cholesterol co-treated with Ergosterol] results in increased expression of ICAM1 protein] (PMID 25833014)
- alpha-Linolenic Acid inhibits the reaction [[Cholesterol co-treated with Particulate Matter] results in increased expression of IFNG protein] (PMID 30672636)
- [Cholesterol co-treated with Particulate Matter] results in increased expression of IFNG protein (PMID 30672636)
- [1,2-dioleoyloxy-3-(trimethylammonium)propane co-treated with Cholesterol] results in increased expression of IGF1 protein (PMID 16034455)
- [IGF2R protein alternative form results in increased susceptibility to Streptozocin] which results in increased abundance of Cholesterol (PMID 35993117)
- [1,2-dioleoyloxy-3-(trimethylammonium)propane co-treated with Cholesterol] results in increased expression of IGFBP3 protein (PMID 16034455)
- alpha-Linolenic Acid inhibits the reaction [[Cholesterol co-treated with Particulate Matter] results in increased expression of IL1B protein] (PMID 30672636)
- [Cholesterol co-treated with Ergosterol] results in increased expression of and results in increased secretion of IL1B protein (PMID 25833014)
- [Cholesterol co-treated with Ergosterol] results in increased expression of IL1B mRNA (PMID 25833014)
- [Cholesterol co-treated with Particulate Matter] results in increased expression of IL1B protein (PMID 30672636)
- [cocoa butter co-treated with Sodium Cholate co-treated with Cholesterol] results in increased expression of IL1B mRNA (PMID 26606054)
- Resveratrol inhibits the reaction [[Cholesterol co-treated with Ergosterol] results in increased expression of and results in increased secretion of IL1B protein] (PMID 25833014)
- Resveratrol inhibits the reaction [[Cholesterol co-treated with Ergosterol] results in increased expression of IL1B mRNA] (PMID 25833014)
- alpha-Linolenic Acid inhibits the reaction [Cholesterol promotes the reaction [Particulate Matter results in increased expression of IL6 protein]] (PMID 30672636)
- [Cholesterol co-treated with Particulate Matter] results in increased expression of IL6 mRNA (PMID 30672636)
- Cholesterol promotes the reaction [Particulate Matter results in increased expression of IL6 protein] (PMID 30672636)
- Metformin inhibits the reaction [[Streptozocin co-treated with Coconut Oil co-treated with Cholesterol] results in increased expression of INS1 protein] (PMID 31877369)
- Plant Extracts inhibits the reaction [[Streptozocin co-treated with Coconut Oil co-treated with Cholesterol] results in increased expression of INS1 protein] (PMID 31877369)
- [Streptozocin co-treated with Coconut Oil co-treated with Cholesterol] results in increased expression of INS1 protein (PMID 31877369)
- Atorvastatin inhibits the reaction [[Cholesterol co-treated with Cholic Acid] results in increased activity of LCAT protein] (PMID 30273964)
- [Cholesterol co-treated with Cholic Acid] results in increased activity of LCAT protein (PMID 30273964)
- Proanthocyanidins inhibits the reaction [[Cholesterol co-treated with Cholic Acid] results in increased activity of LCAT protein] (PMID 30273964)
- Atorvastatin inhibits the reaction [[Cholesterol co-treated with Cholic Acid] results in decreased expression of LDLR mRNA] (PMID 30273964)
- [Cholesterol co-treated with Cholic Acid] results in decreased expression of LDLR mRNA (PMID 30273964)
- [Cholesterol deficiency co-treated with Lovastatin] results in increased expression of LDLR mRNA (PMID 20578043)
- Cholesterol inhibits the reaction [[Cholesterol deficiency co-treated with Lovastatin] results in increased expression of LDLR mRNA] (PMID 20578043)
- Proanthocyanidins inhibits the reaction [[Cholesterol co-treated with Cholic Acid] results in decreased expression of LDLR mRNA] (PMID 30273964)
- Selenium inhibits the reaction [Cholesterol results in decreased activity of LDLR protein] (PMID 16937255)
- Selenium inhibits the reaction [Cholesterol results in decreased expression of LDLR mRNA] (PMID 16937255)
- [turmeric extract co-treated with Cholesterol] results in increased expression of LDLR mRNA (PMID 21535835)
- turmeric extract inhibits the reaction [Cholesterol results in decreased expression of LDLR mRNA] (PMID 21535835)
- Atorvastatin inhibits the reaction [[Cholesterol co-treated with Cholic Acid] results in increased activity of LPL protein] (PMID 30273964)
- [Cholesterol co-treated with Cholic Acid] results in increased activity of LPL protein (PMID 30273964)
- Proanthocyanidins inhibits the reaction [[Cholesterol co-treated with Cholic Acid] results in increased activity of LPL protein] (PMID 30273964)
- [Cholesterol co-treated with Ergosterol] results in increased expression of MAPK14 mRNA (PMID 25833014)
- Resveratrol inhibits the reaction [[Cholesterol co-treated with Ergosterol] results in increased expression of MAPK14 mRNA] (PMID 25833014)
- [Dietary Fats co-treated with Cholesterol] results in increased expression of MAPT protein modified form (PMID 30695686)
- Selenium inhibits the reaction [[Dietary Fats co-treated with Cholesterol] results in increased expression of MAPT protein modified form] (PMID 30695686)
- [cocoa butter co-treated with Sodium Cholate co-treated with Cholesterol] results in increased expression of NAGLU protein (PMID 26606054)
- alpha-Linolenic Acid inhibits the reaction [Cholesterol promotes the reaction [Particulate Matter results in increased expression of NFE2L2 mRNA]] (PMID 30672636)
- alpha-Linolenic Acid inhibits the reaction [Cholesterol results in increased expression of NFE2L2 mRNA] (PMID 30672636)
- alpha-Linolenic Acid inhibits the reaction [Particulate Matter promotes the reaction [Cholesterol results in increased expression of NFE2L2 mRNA]] (PMID 30672636)
- Cholesterol promotes the reaction [Particulate Matter results in increased expression of NFE2L2 protein] (PMID 30672636)
- Particulate Matter promotes the reaction [Cholesterol results in increased expression of NFE2L2 mRNA] (PMID 30672636)
- [Cholesterol co-treated with Ergosterol] results in increased expression of NLRP3 mRNA (PMID 25833014)
- [Cholesterol co-treated with Ergosterol] results in increased expression of NLRP3 protein (PMID 25833014)
- Resveratrol inhibits the reaction [[Cholesterol co-treated with Ergosterol] results in increased expression of NLRP3 mRNA] (PMID 25833014)
- Resveratrol inhibits the reaction [[Cholesterol co-treated with Ergosterol] results in increased expression of NLRP3 protein] (PMID 25833014)
- [cocoa butter co-treated with Sodium Cholate co-treated with Cholesterol] results in decreased expression of NPHS1 mRNA (PMID 26606054)
- alpha-Linolenic Acid inhibits the reaction [Particulate Matter promotes the reaction [Cholesterol results in increased expression of NQO1 mRNA]] (PMID 30672636)
- Cholesterol promotes the reaction [Particulate Matter results in increased expression of NQO1 protein] (PMID 30672636)
- Particulate Matter promotes the reaction [Cholesterol results in increased expression of NQO1 mRNA] (PMID 30672636)
- [Cholesterol co-treated with Ergosterol] results in increased expression of OLR1 mRNA (PMID 25833014)
- [Cholesterol co-treated with Ergosterol] results in increased expression of OLR1 protein (PMID 25833014)
- Resveratrol inhibits the reaction [[Cholesterol co-treated with Ergosterol] results in increased expression of OLR1 mRNA] (PMID 25833014)
- Resveratrol inhibits the reaction [[Cholesterol co-treated with Ergosterol] results in increased expression of OLR1 protein] (PMID 25833014)
- Atorvastatin inhibits the reaction [[Cholesterol co-treated with Cholic Acid] results in decreased secretion of PON1 protein] (PMID 30273964)
- [Cholesterol co-treated with Cholic Acid] results in decreased secretion of PON1 protein (PMID 30273964)
- Proanthocyanidins inhibits the reaction [[Cholesterol co-treated with Cholic Acid] results in decreased secretion of PON1 protein] (PMID 30273964)
- [Cholesterol co-treated with Ergosterol] results in increased expression of PYCARD mRNA (PMID 25833014)
- [Cholesterol co-treated with Ergosterol] results in increased expression of PYCARD protein (PMID 25833014)
- Resveratrol inhibits the reaction [[Cholesterol co-treated with Ergosterol] results in increased expression of PYCARD mRNA] (PMID 25833014)
- Resveratrol inhibits the reaction [[Cholesterol co-treated with Ergosterol] results in increased expression of PYCARD protein] (PMID 25833014)
- [Cholesterol co-treated with Ergosterol] results in increased expression of RELA mRNA (PMID 25833014)
- [Cholesterol co-treated with Ergosterol] results in increased expression of RELA protein (PMID 25833014)
- Resveratrol inhibits the reaction [[Cholesterol co-treated with Ergosterol] results in increased expression of RELA mRNA] (PMID 25833014)
- Resveratrol inhibits the reaction [[Cholesterol co-treated with Ergosterol] results in increased expression of RELA protein] (PMID 25833014)
